GPR65
Organism: Homo sapiens
Identifier: Q8IYL9
Protein name: G protein-coupled receptor 65

Regulation collected from pathway and interaction resources:
1. FOXP3 (Forkhead box protein P3) regulates transcription of GPR65 [HTRIdb; PMID 20554955]

Intercellular roles and location: cell surface, extracellular, intracellular, plasma membrane, plasma membrane transmembrane, receptor, transmembrane